Causal activity model. Organism: Homo sapiens.

1. protein serine/threonine kinase activity, enabled by CSNK2A1 [PMID 20545769]
   input: RAD9A [PMID 20545769]
   part of: DNA damage response [PMID 20545769]
   provides input for step 5 (TOPBP1 chromatin-protein adaptor activity) [PMID 20545769]

2. histone H2AK15 ubiquitin ligase activity, enabled by RNF168 [PMID 27153538]
   occurs in: site of double-strand break [PMID 27153538]
   part of: double-strand break repair via classical nonhomologous end joining [PMID 27153538]
   provides input for step 3 (TP53BP1 histone reader activity) [PMID 27153538]

3. histone reader activity, enabled by TP53BP1 [PMID 27153538]
   occurs in: site of double-strand break [PMID 27153538]
   part of: double-strand break repair via classical nonhomologous end joining [PMID 27153538]
   directly positively regulates (+) step 4 (TOPBP1 phosphorylation-dependent protein binding) [PMID 27153538]

4. phosphorylation-dependent protein binding, enabled by TOPBP1 [PMID 31135337]
   input: TP53BP1 [PMID 31135337]
   occurs in: site of double-strand break [PMID 31135337]
   part of: double-strand break repair via classical nonhomologous end joining (part of DNA damage checkpoint signaling) [PMID 31135337]
   directly positively regulates (+) step 5 (TOPBP1 chromatin-protein adaptor activity) [PMID 31135337]

5. chromatin-protein adaptor activity, enabled by TOPBP1 [PMID 17575048, PMID 20545769, PMID 31135337]
   input: checkpoint clamp complex [PMID 17575048, PMID 20545769, PMID 31135337]; TP53BP1 [PMID 31135337]
   occurs in: site of double-strand break [PMID 31135337]
   part of: double-strand break repair via classical nonhomologous end joining (part of DNA damage checkpoint signaling) [PMID 31135337]
   directly positively regulates (+) step 6 (ATR protein serine/threonine kinase activity) [PMID 17575048, PMID 20545769, PMID 31135337]

6. protein serine/threonine kinase activity, enabled by ATR [PMID 11390642]
   input: CHEK1 [PMID 11390642]
   part of: double-strand break repair [PMID 11390642]

Gene products: ATR, CHEK1, CSNK2A1, RAD9A, RNF168, TOPBP1, TP53BP1

Model: Phosphorylation-mediated interactions with TOPBP1 couples TP53BP1 and 9-1-1 in DNA damage checkpoint (Human).